Kinetic measurements of one enzymatic reaction
Bacillus subtilis: lysine---tRNA ligase (EC 6.1.1.6), lysS (P37477). Source: Properties and developmental roles of the lysyl- and tryptophanyl-transfer ribonucleic acid synthetases of Bacillus subtilis: common genetic origin of the corresponding spore and vegetative enzymes (PMID 4206876).
  - forward direction; tissue spore; concentration(L-Lysine) 0.005 M, concentration(Diphosphate) 0.002 M, Km(ATP) 8.8e-05 M, concentration(ATP) 0 to 0.002 M
  - forward direction; tissue vegetative cell; concentration(ATP) 0 to 0.002 M, concentration(Diphosphate) 0.002 M, concentration(L-Lysine) 0.005 M, Km(ATP) 0.00018 M
  - forward direction; tissue spore; concentration(ATP) 0.002 M, concentration(L-Lysine) 0 to 0.005 M, Km(L-Lysine) 2.6e-05 M, concentration(Diphosphate) 0.002 M
  - forward direction; tissue vegetative cell; Km(L-Lysine) 1.6e-05 M, concentration(Diphosphate) 0.002 M, concentration(ATP) 0.002 M, concentration(L-Lysine) 0 to 0.005 M
Cricetulus griseus: lysine---tRNA ligase (EC 6.1.1.6).
  - forward direction; rate law Michaelis-Menten; recombinant; pH 7.5, 25 °C; concentration(unknown compound) 1e-09 to 2e-09 M, kcat/Km(L-Lysine) 5.6e+04 M^-1 s^-1, Km(L-Lysine) 0.000104 ± 2e-06 M, kcat 5.8 ± 0.2 s^-1, concentration(ATP) 0.002 M, concentration(L-Lysine) 5e-06 to 0.0003 M
  - forward direction; rate law Michaelis-Menten; recombinant; pH 7.5, 25 °C; concentration(ATP) 2e-05 to 0.002 M, kcat/Km(ATP) 2e+04 M^-1 s^-1, concentration(L-Lysine) 0.00018 M, concentration(unknown compound) 1e-09 to 2e-09 M, kcat 5 ± 0.2 s^-1, Km(ATP) 0.00025 ± 3e-05 M
  - forward direction; rate law Michaelis-Menten; recombinant; pH 7.5, 25 °C; kcat 6.2 ± 0.4 s^-1, concentration(ATP) 0.002 M, concentration(L-Lysine) 0.00018 M, Km(tRNA(Lys)) 3e-06 ± 2e-07 M, concentration(unknown compound) 5e-10 M, concentration(tRNA(Lys)) 2.5e-07 to 5e-05 M, kcat/Km(tRNA(Lys)) 2.07e+06 M^-1 s^-1
  - forward direction; rate law Michaelis-Menten; recombinant; pH 7.5, 25 °C; concentration(L-Lysine) 0.00018 M, kcat/Km(tRNA(Lys)) 3.15e+06 M^-1 s^-1, Km(tRNA(Lys)) 2e-06 ± 4e-07 M, concentration(tRNA(Lys)) 2.5e-07 to 5e-05 M, kcat 6.3 ± 0.8 s^-1, concentration(ATP) 0.002 M, concentration(unknown compound) 1e-09 to 2e-09 M
  - forward direction; rate law Michaelis-Menten; pH 7.5, 25 °C; kcat/Km(tRNA(Lys)) 2.3e+06 M^-1 s^-1, Km(tRNA(Lys)) 2.3e-06 ± 3e-07 M, concentration(ATP) 0.002 M, concentration(L-Lysine) 0.00018 M, concentration(unknown compound) 1.5e-09 M, concentration(tRNA(Lys)) 2.5e-07 to 5e-05 M, kcat 5.3 ± 0.7 s^-1
  - forward direction; rate law Michaelis-Menten; pH 7.5, 25 °C; concentration(tRNA(Lys)) 2.5e-07 to 5e-05 M, Km(tRNA(Lys)) 1.8e-06 ± 2e-07 M, concentration(L-Lysine) 0.00018 M, kcat/Km(tRNA(Lys)) 2e+06 M^-1 s^-1, kcat 3.6 ± 0.2 s^-1, concentration(unknown compound) 1e-09 to 2e-09 M, concentration(ATP) 0.002 M
  - forward direction; rate law Inhibition; recombinant; pH 7.5, 25 °C; Ki(Ant-tRNA(Lys)) 1e-05 ± 3e-06 M, concentration(L-Lysine) 0.00015 M, concentration(ATP) 0.002 M, concentration(unknown compound) 2.5e-06 M, concentration(tRNA(Lys)) 5e-05 M
Homo sapiens: lysine---tRNA ligase (EC 6.1.1.6), KARS1 (Q15046). Source: Mutations in KARS cause early-onset hearing loss and leukoencephalopathy: Potential pathogenic mechanism (PMID 28887846).
  - forward direction; recombinant; concentration(unknown compound) 1e-08 M, concentration(tRNA(Lys)) 2e-07 to 1.5e-05 M, kcat 0.31 ± 0.05 s^-1, Km(tRNA(Lys)) 1.19e-06 ± 2.8e-07 M, kcat/Km(tRNA(Lys)) 2.605e+05 M^-1 s^-1, concentration(ATP) 0.0025 M, concentration(L-Lysine) 0.0002 M
  - forward direction; kcat/Km(tRNA(Lys)) 2.133e+05 M^-1 s^-1, concentration(Enzyme) 1e-08 M, concentration(tRNA(Lys)) 2e-07 to 1.5e-05 M, concentration(ATP) 0.0025 M, kcat 0.74 ± 0.07 s^-1, concentration(L-Lysine) 0.0002 M, Km(tRNA(Lys)) 3.47e-06 ± 4.7e-07 M
  - forward direction; concentration(Enzyme) 1e-08 M, kcat 0.41 ± 0.05 s^-1, concentration(tRNA(Lys)) 2e-07 to 1.5e-05 M, Km(tRNA(Lys)) 2.94e-06 ± 3.4e-07 M, concentration(L-Lysine) 0.0002 M, kcat/Km(tRNA(Lys)) 1.395e+05 M^-1 s^-1, concentration(ATP) 0.0025 M
  - forward direction; Km(tRNA(Lys)) 1.278e-05 ± 2.81e-06 M, concentration(ATP) 0.0025 M, concentration(L-Lysine) 0.0002 M, kcat/Km(tRNA(Lys)) 1.487e+04 M^-1 s^-1, kcat 0.19 ± 0.04 s^-1, concentration(tRNA(Lys)) 2e-07 to 1.5e-05 M, concentration(Enzyme) 1e-08 M

Reaction: ATP + L-Lysine + tRNA(Lys) <-> Diphosphate + AMP + L-Lysyl-tRNA(Lys) (SABIO-RK)